Reaction: NAD+ + D-Allitol <-> NADH + H+ + D-Psicose (SABIO-RK)
MetaNetX Reaction: MNXR133562

Ovis aries: L-iditol 2-dehydrogenase (EC 1.1.1.14), SORD (P07846). Source: Substrate specificity of sheep liver sorbitol dehydrogenase (PMID 9461546).
  - D-Allitol + NAD+ => D-Psicose + NADH + H+; tissue liver; pH 7.4, 23.5 °C; concentration(D-Allitol) 0.008 to 0.21 M, concentration(NAD+) 0.001 M, kcat/Km(D-Allitol) 1.02e+05 M^-1 s^-1, kcat 4.3 s^-1, Km(D-Allitol) 0.042 M
  - NAD+ + D-Allitol => NADH + D-Psicose + H+; tissue liver; pH 9.9, 23.5 °C; concentration(D-Allitol) 0.00084 to 0.021 M, kcat 7 s^-1, kcat/Km(D-Allitol) 1.667e+06 M^-1 s^-1, Km(D-Allitol) 0.0042 M, concentration(NAD+) 0.001 M
Trichoderma reesei: L-arabinitol 4-dehydrogenase (EC 1.1.1.12).
  - H+ + D-Psicose + NADH => NAD+ + D-Allitol; rate law Michaelis-Menten; recombinant; pH 7, 25 °C; kcat/Km(D-Psicose) 0.2 ± 0.01 M^-1 s^-1, Vmax 1.1e-08 ± 2e-10 mol s^-1 g^-1, concentration(D-Psicose) 0.01 to 0.1 M, concentration(NADH) 0.0002 M, Km(D-Psicose) 0.081 ± 0.004 M, kcat 0.0164 ± 0.0004 s^-1
Trichoderma reesei: L-arabinitol 4-dehydrogenase (EC 1.1.1.12), lad1 (Q96V44). Source: The metabolic role and evolution of L-arabinitol 4-dehydrogenase of Hypocrea jecorina (PMID 15128296).
  - D-Allitol + NAD+ => D-Psicose + NADH + H+; rate law Michaelis-Menten; recombinant; pH 8.6, 25 °C; concentration(NAD+) 0.00025 M, concentration(D-Allitol) 0.01 to 0.1 M, kcat/Km(D-Allitol) 2.92 ± 0.3 M^-1 s^-1, kcat 0.0327 ± 0.0005 s^-1, Km(D-Allitol) 0.0113 ± 0.001 M, Vmax 8e-09 ± 1e-10 mol s^-1 g^-1